UDP-N-acetyl-alpha-D-glucosamine biosynthesis in Streptococcus pneumoniae (strain Hungary19A-6)

Class: Nucleotide-sugar biosynthesis

Sub-pathway: N-acetyl-alpha-D-glucosamine 1-phosphate from alpha-D-glucosamine 6-phosphate (route II)
Step 2 of 2: Bifunctional protein GlmU, gene glmU (SPH_1089), UniProt B1IBE8, EC 2.7.7.23, 2.3.1.157
  alpha-D-glucosamine 1-phosphate + acetyl-CoA = N-acetyl-alpha-D-glucosamine 1-phosphate + CoA + H(+) [RHEA:13725]
  N-acetyl-alpha-D-glucosamine 1-phosphate + UTP + H(+) = UDP-N-acetyl-alpha-D-glucosamine + diphosphate [RHEA:13509]
  Cofactors: Mg(2+)
  Location: Cytoplasm
  Evidence for the pathway: by sequence model

Sub-pathway: UDP-N-acetyl-alpha-D-glucosamine from N-acetyl-alpha-D-glucosamine 1-phosphate
Step 1 of 1: Bifunctional protein GlmU, gene glmU (SPH_1089), UniProt B1IBE8, EC 2.7.7.23, 2.3.1.157
  alpha-D-glucosamine 1-phosphate + acetyl-CoA = N-acetyl-alpha-D-glucosamine 1-phosphate + CoA + H(+) [RHEA:13725]
  N-acetyl-alpha-D-glucosamine 1-phosphate + UTP + H(+) = UDP-N-acetyl-alpha-D-glucosamine + diphosphate [RHEA:13509]
  Cofactors: Mg(2+)
  Location: Cytoplasm
  Evidence for the pathway: by sequence model
